PIM3
Organism: Homo sapiens
Identifier: Q86V86
Protein name: Serine/threonine-protein kinase pim-3

Regulation collected from pathway and interaction resources:
- hsa-miR-33a-5p targets the mRNA of PIM3 [miRTarBase; PMID 25971209]
- Small molecules without a cited paper, each acts on PIM3: 123631 [CancerDrugsDB]

Intercellular roles and location: intracellular, receptor